Pathway figure: The Hippo pathway in intestinal regeneration and disease.
Paper: The Hippo pathway in intestinal regeneration and disease. Audrey W. Hong, et al. Nat Rev Gastroenterol Hepatol. ;13(6):324-337. PMC5642988, F3
Possible Homo sapiens genes, matched automatically to the figure's text: WNT16, WNT4, WNT7B, WNT1, WNT2, WNT3, WNT9B, WNT11, WNT2B, NOTCH4, NOTCH1, WNT8A, WNT8B, WNT9A, WNT5A, WNT7A, WNT6, WNT10B, NOTCH3, WNT5B, NOTCH2, WNT10A, YAP1, WNT3A

Caption: The mammalian intestinal mucosa is to form villi and crypts. YAP1 activity is highest at the bottom of the crypt, where ISCs and Paneth cells reside. The villus consists of differentiated cells. ISCs in the crypt base differentiate into transit amplifying cells, which further differentiate along a secretory lineage (into goblet cells, enteroendocrine cells and Paneth cells) or an absorptive lineage (into enterocytes). After differentiation, Paneth cells move down to the stem cell niche and reside beside ISCs at the bottom of the crypt. YAP1, Wnt signalling and Notch signalling play important parts in stem cell self-renewal and progenitor cell differentiation. YAP1 interacts with KLF4 to induce progenitor cell differentiation into goblet cells, whereas Wnt signalling is involved in Paneth cell differentiation, and high Notch signalling induces differentiation along the absorptive lineage. ISC, intestinal stem cell; KLF4, krueppel-like factor 4; TEAD, TEA domain family member; YAP1, Yes-associated protein 1.
